S-ethyl glutathione
Rattus norvegicus, Comparative Toxicogenomics Database, MeSH C042431

S-ethyl glutathione results in decreased activity of protein:
- Lox (PMID 19879314)

S-ethyl glutathione results in decreased expression of mRNA:
- Lox (PMID 19879314)

Interactions in context:
- S-ethyl glutathione inhibits the reaction [Amphetamine results in decreased expression of CARTPT protein] (PMID 25825358)
- S-ethyl glutathione inhibits the reaction [Amphetamine results in increased expression of CARTPT mRNA] (PMID 25825358)
- S-ethyl glutathione inhibits the reaction [Phenylpropanolamine results in increased expression of CAT mRNA] (PMID 24792324)
- [S-ethyl glutathione results in increased abundance of Glutathione] inhibits the reaction [manganese chloride results in increased expression of and results in increased secretion of FN1 protein] (PMID 19524604)
- [S-ethyl glutathione results in increased abundance of Glutathione] inhibits the reaction [manganese chloride results in increased expression of FN1 mRNA] (PMID 19524604)
- S-ethyl glutathione inhibits the reaction [Cadmium Chloride results in increased expression of G6PD mRNA] (PMID 12717738)
- S-ethyl glutathione inhibits the reaction [Oxygen deficiency results in increased expression of G6PD mRNA] (PMID 15225644)
- S-ethyl glutathione inhibits the reaction [Phenylpropanolamine results in increased expression of GSTA1 mRNA] (PMID 24792324)
- S-ethyl glutathione inhibits the reaction [Mercuric Chloride results in increased expression of IL4 mRNA] (PMID 11222498)
- S-ethyl glutathione inhibits the reaction [Mercuric Chloride results in increased expression of IL4 protein] (PMID 11222498)
- S-ethyl glutathione inhibits the reaction [Potassium Cyanide results in increased expression of NOS2 protein] (PMID 16933320)
- S-ethyl glutathione inhibits the reaction [Amphetamine results in decreased expression of NPY mRNA] (PMID 25825358)
- S-ethyl glutathione inhibits the reaction [Amphetamine results in decreased expression of NPY protein] (PMID 25825358)
- S-ethyl glutathione inhibits the reaction [Phenylpropanolamine results in decreased expression of NPY mRNA] (PMID 24792324)
- S-ethyl glutathione inhibits the reaction [Phenylpropanolamine results in increased expression of POMC mRNA] (PMID 24792324)
- S-ethyl glutathione inhibits the reaction [Phenylpropanolamine results in increased expression of SOD1 mRNA] (PMID 24792324)
- S-ethyl glutathione inhibits the reaction [Phenylpropanolamine results in increased expression of STAT3 mRNA] (PMID 24792324)

Effects on cell and tissue processes:
- S-ethyl glutathione inhibits the reaction [Amyloid beta-Peptides results in increased apoptotic process], in Cell Line, Adrenal Medulla, Chromaffin Cells (PMID 9425011)
- S-ethyl glutathione inhibits the reaction [[Doxorubicin co-treated with RTKI cpd] results in increased apoptotic process], in Cell Line, Tumor, Liver (PMID 18371937)
- S-ethyl glutathione inhibits the reaction [ferrous sulfate results in increased apoptotic process], in Cell Line, Adrenal Medulla, Chromaffin Cells (PMID 9425011)
- S-ethyl glutathione inhibits the reaction [Nitric Oxide results in increased apoptotic process], in Cells, Cultured, Myocytes, Smooth Muscle (PMID 9409811)
- S-ethyl glutathione inhibits the reaction [Nitroprusside results in increased apoptotic process], in Cell Line, Adrenal Medulla, Chromaffin Cells (PMID 9425011)
- S-ethyl glutathione inhibits the reaction [Buthionine Sulfoximine inhibits the reaction [ethylene dimethanesulfonate results in increased cell death]], in Leydig Cells, Cells, Cultured (PMID 8171431)
- S-ethyl glutathione inhibits the reaction [Potassium Cyanide results in increased membrane lipid catabolic process], in Mesencephalon, Cells, Cultured (PMID 16933320)
- S-ethyl glutathione inhibits the reaction [Phenylpropanolamine results in increased negative regulation of eating behavior] (PMID 24792324)
- S-ethyl glutathione inhibits the reaction [Diazinon results in decreased neuron projection development], in Hippocampus, Neurons, Cells, Cultured (PMID 24561003)
- S-ethyl glutathione inhibits the reaction [diazoxon results in decreased neuron projection development], in Hippocampus, Neurons, Cells, Cultured (PMID 24561003)
